Oligosaccharide Biosynthesis (MetaCyc pathway class)

ModelSEED biochemistry holds 56 reactions in this class.

Broader classes: Carbohydrate Biosynthesis

Pathways whose reactions all fall in this class (9):
- ajugose biosynthesis I (galactinol-dependent) (2 reactions)
- ajugose biosynthesis II (galactinol-independent) (3 reactions)
- lychnose and isolychnose biosynthesis (5 reactions)
- mannosylfructose biosynthesis (2 reactions)
- protein N-glycosylation (bacterial) (11 reactions)
- protein N-glycosylation initial phase (eukaryotic) (22 reactions)
- protein O-glycosylation (Neisseria) (10 reactions)
- stachyose biosynthesis (4 reactions)
- stellariose and mediose biosynthesis (6 reactions)